Acrylamide (part 4 of 4)
Rattus norvegicus, Comparative Toxicogenomics Database, MeSH D020106

- [Acrylamide results in increased lipid oxidation] which results in increased abundance of Malondialdehyde, in Heart (PMID 29913234)
- [Acrylamide results in increased lipid oxidation] which results in increased abundance of Malondialdehyde, in Brain (PMID 29913234)
- [Acrylamide results in increased lipid oxidation] which results in increased abundance of Malondialdehyde, in Lung (PMID 29913234)
- [Acrylamide results in increased lipid oxidation] which results in increased abundance of Malondialdehyde, in Testis (PMID 29913234)
- [Acrylamide results in increased lipid oxidation] which results in increased abundance of Malondialdehyde, in Ganglia, Spinal, Neurons, Cells, Cultured (PMID 36154307)
- [Acrylamide results in increased lipid oxidation] which results in increased abundance of Malondialdehyde, in Cerebral Cortex (PMID 38043637)
- [Acrylamide results in increased lipid oxidation] which results in increased abundance of Malondialdehyde, in Hepatic Stellate Cells, Cell Line, Transformed (PMID 38740238)
- [Aluminum Chloride co-treated with Acrylamide] results in increased lipid oxidation, in Erythrocytes (PMID 25934431)
- [[Aluminum Chloride co-treated with Acrylamide] results in increased lipid oxidation] which results in increased abundance of Malondialdehyde, in Erythrocytes (PMID 25934431)
- boric acid inhibits the reaction [Acrylamide results in increased lipid oxidation], in Blood (PMID 29913234)
- boric acid inhibits the reaction [Acrylamide results in increased lipid oxidation], in Kidney (PMID 29913234)
- boric acid inhibits the reaction [Acrylamide results in increased lipid oxidation], in Liver (PMID 29913234)
- boric acid inhibits the reaction [Acrylamide results in increased lipid oxidation], in Brain (PMID 29913234)
- boric acid inhibits the reaction [Acrylamide results in increased lipid oxidation], in Lung (PMID 29913234)
- boric acid inhibits the reaction [Acrylamide results in increased lipid oxidation], in Testis (PMID 29913234)
- boric acid inhibits the reaction [[Acrylamide results in increased lipid oxidation] which results in increased abundance of Malondialdehyde], in Blood (PMID 29913234)
- boric acid inhibits the reaction [[Acrylamide results in increased lipid oxidation] which results in increased abundance of Malondialdehyde], in Kidney (PMID 29913234)
- boric acid inhibits the reaction [[Acrylamide results in increased lipid oxidation] which results in increased abundance of Malondialdehyde], in Liver (PMID 29913234)
- boric acid inhibits the reaction [[Acrylamide results in increased lipid oxidation] which results in increased abundance of Malondialdehyde], in Brain (PMID 29913234)
- boric acid inhibits the reaction [[Acrylamide results in increased lipid oxidation] which results in increased abundance of Malondialdehyde], in Lung (PMID 29913234)
- boric acid inhibits the reaction [[Acrylamide results in increased lipid oxidation] which results in increased abundance of Malondialdehyde], in Testis (PMID 29913234)
- elaidic acid promotes the reaction [[Acrylamide results in increased lipid oxidation] which results in increased abundance of Malondialdehyde], in Hepatic Stellate Cells, Cell Line, Transformed (PMID 38740238)
- ferrostatin-1 inhibits the reaction [[Acrylamide results in increased lipid oxidation] which results in increased abundance of Malondialdehyde], in Ganglia, Spinal, Neurons, Cells, Cultured (PMID 36154307)
- Selenium inhibits the reaction [Acrylamide results in increased lipid oxidation], in Testis (PMID 37987225)
- Silymarin inhibits the reaction [Acrylamide results in increased lipid oxidation], in PC12 Cells (PMID 28137608)
- Silymarin inhibits the reaction [[Acrylamide results in increased lipid oxidation] which results in increased abundance of Malondialdehyde], in PC12 Cells (PMID 28137608)
- Vitamin E inhibits the reaction [[Acrylamide results in increased lipid oxidation] which results in increased abundance of Malondialdehyde], in Cerebral Cortex (PMID 38043637)
- 4-phenylbutyric acid inhibits the reaction [elaidic acid promotes the reaction [[Acrylamide affects regulation of mitochondrial membrane potential] which results in increased membrane depolarization]], in Hepatic Stellate Cells, Cell Line, Transformed, Mitochondria (PMID 38740238)
- [Acrylamide affects regulation of mitochondrial membrane potential] which results in increased membrane depolarization, in Hepatic Stellate Cells, Cell Line, Transformed, Mitochondria (PMID 38740238)
- Acrylamide results in increased membrane depolarization, in Hepatic Stellate Cells, Cell Line, Transformed, Mitochondria (PMID 38740238)
- elaidic acid promotes the reaction [[Acrylamide affects regulation of mitochondrial membrane potential] which results in increased membrane depolarization], in Hepatic Stellate Cells, Cell Line, Transformed, Mitochondria (PMID 38740238)
- [Acrylamide affects membrane lipid catabolic process] which results in increased abundance of Malondialdehyde, in PC12 Cells (PMID 27920337)
- epigallocatechin gallate inhibits the reaction [[Acrylamide affects membrane lipid catabolic process] which results in increased abundance of Malondialdehyde], in PC12 Cells (PMID 27920337)
- Acrylamide results in increased microglial cell activation, in Cerebral Cortex (PMID 31073625)
- 4-phenylbutyric acid inhibits the reaction [Acrylamide promotes the reaction [[elaidic acid affects mitochondrial calcium ion homeostasis] which results in increased abundance of Calcium]], in Hepatic Stellate Cells, Cell Line, Transformed, Mitochondria (PMID 38740238)
- 4-phenylbutyric acid inhibits the reaction [elaidic acid promotes the reaction [[Acrylamide affects mitochondrial calcium ion homeostasis] which results in increased abundance of Calcium]], in Hepatic Stellate Cells, Cell Line, Transformed, Mitochondria (PMID 38740238)
- Acrylamide affects mitochondrial calcium ion homeostasis, in Hepatic Stellate Cells, Cell Line, Transformed, Mitochondria (PMID 38740238)
- [Acrylamide affects mitochondrial calcium ion homeostasis] which results in increased abundance of Calcium, in Hepatic Stellate Cells, Cell Line, Transformed, Mitochondria (PMID 38740238)
- Acrylamide promotes the reaction [[elaidic acid affects mitochondrial calcium ion homeostasis] which results in increased abundance of Calcium], in Hepatic Stellate Cells, Cell Line, Transformed, Mitochondria (PMID 38740238)
- elaidic acid promotes the reaction [[Acrylamide affects mitochondrial calcium ion homeostasis] which results in increased abundance of Calcium], in Hepatic Stellate Cells, Cell Line, Transformed, Mitochondria (PMID 38740238)
- Acrylamide promotes the reaction [elaidic acid results in decreased mitochondrion organization], in Hepatic Stellate Cells, Cell Line, Transformed, Mitochondria (PMID 38740238)
- Acrylamide results in decreased mitochondrion organization, in Hepatic Stellate Cells, Cell Line, Transformed, Mitochondria (PMID 38740238)
- elaidic acid promotes the reaction [Acrylamide results in decreased mitochondrion organization], in Hepatic Stellate Cells, Cell Line, Transformed, Mitochondria (PMID 38740238)
- Acrylamide affects mitotic cell cycle process, in Liver, Cell Line (PMID 33582169)
- [Acrylamide affects mitotic cell cycle process] which results in increased mitotic G1 phase, in Liver, Cell Line (PMID 33582169)
- MIR193B mRNA inhibits the reaction [[Acrylamide affects mitotic cell cycle process] which results in increased mitotic G1 phase], in Liver, Cell Line (PMID 33582169)
- [Acrylamide results in increased negative regulation of mitotic cell cycle] which results in increased mitotic G1 phase, in Liver, Cell Line (PMID 33582169)
- Acrylamide results in increased necrotic cell death, in Kidney (PMID 38348719)
- vinpocetine inhibits the reaction [Acrylamide results in increased necrotic cell death], in Kidney (PMID 38348719)
- Acrylamide results in increased negative regulation of mitochondrial membrane potential, in PC12 Cells (PMID 27920337)
- epigallocatechin gallate inhibits the reaction [Acrylamide results in increased negative regulation of mitochondrial membrane potential], in PC12 Cells (PMID 27920337)
- Acrylamide results in increased negative regulation of mitotic cell cycle, in Liver, Cell Line (PMID 33582169)
- Acrylamide results in increased negative regulation of superoxide dismutase activity, in PC12 Cells (PMID 27920337)
- epigallocatechin gallate inhibits the reaction [Acrylamide results in increased negative regulation of superoxide dismutase activity], in PC12 Cells (PMID 27920337)
- Acrylamide results in decreased neuroblast migration, in Olfactory Bulb (PMID 36801352)
- Acrylamide results in decreased neurogenesis, in Olfactory Bulb (PMID 36801352)
- Acrylamide affects neuromuscular junction, in Muscle, Skeletal, Neuromuscular Junction (PMID 34509579)
- Acrylamide affects neuromuscular process controlling balance (PMID 30096436)
- calpeptin inhibits the reaction [Acrylamide affects neuromuscular process controlling balance] (PMID 30096436)
- Acrylamide results in increased neuron death, in Spinal Cord, Motor Neurons, Nissl Bodies (PMID 36657526)
- Rutin inhibits the reaction [Acrylamide results in increased neuron death], in Spinal Cord, Motor Neurons, Nissl Bodies (PMID 36657526)
- Acrylamide results in decreased neuron projection development, in Dentate Gyrus (PMID 36328537)
- Acrylamide results in increased positive regulation of apoptotic DNA fragmentation, in Cerebral Cortex (PMID 28056603)
- epigallocatechin gallate inhibits the reaction [Acrylamide results in increased positive regulation of apoptotic DNA fragmentation], in Cerebral Cortex (PMID 28056603)
- Acrylamide results in increased positive regulation of apoptotic process, in Cerebral Cortex (PMID 28056603)
- epigallocatechin gallate inhibits the reaction [Acrylamide results in increased positive regulation of apoptotic process], in Cerebral Cortex (PMID 28056603)
- Acetylcysteine inhibits the reaction [Acrylamide results in increased positive regulation of cell death], in PC12 Cells (PMID 29426002)
- Acrylamide results in increased positive regulation of cell death, in PC12 Cells (PMID 28137608, 29426002)
- Silymarin inhibits the reaction [Acrylamide results in increased positive regulation of cell death], in PC12 Cells (PMID 28137608)
- [Aluminum Chloride co-treated with Acrylamide] results in increased positive regulation of DNA catabolic process, in Liver (PMID 25934431)
- Acrylamide results in decreased positive regulation of glutathione peroxidase activity, in Erythrocytes (PMID 25934431)
- [Aluminum Chloride co-treated with Acrylamide] results in decreased positive regulation of glutathione peroxidase activity, in Erythrocytes (PMID 25934431)
- Acrylamide results in increased positive regulation of hydrogen peroxide biosynthetic process, in Erythrocytes (PMID 25934431)
- [Aluminum Chloride co-treated with Acrylamide] results in increased positive regulation of hydrogen peroxide biosynthetic process, in Erythrocytes (PMID 25934431)
- Acrylamide results in increased positive regulation of inflammatory response, in PC12 Cells (PMID 29426002)
- Acrylamide results in increased positive regulation of inflammatory response, in Liver, Kidney (PMID 38242491)
- alpha-Tocopherol inhibits the reaction [Acrylamide results in increased positive regulation of inflammatory response], in Liver, Kidney (PMID 38242491)
- [Acrylamide co-treated with INS protein] results in increased positive regulation of lipid catabolic process, in Liver, Cell Line (PMID 38604440)
- Acrylamide results in increased positive regulation of lipid catabolic process, in Liver, Kidney (PMID 38242491)
- alpha-Tocopherol inhibits the reaction [Acrylamide results in increased positive regulation of lipid catabolic process], in Liver, Kidney (PMID 38242491)
- Acrylamide results in increased positive regulation of necrotic cell death, in Liver (PMID 38242491)
- alpha-Tocopherol inhibits the reaction [Acrylamide results in increased positive regulation of necrotic cell death], in Liver (PMID 38242491)
- Acrylamide results in increased positive regulation of NF-kappaB transcription factor activity, in PC12 Cells (PMID 29426002)
- Acrylamide results in increased positive regulation of p38MAPK cascade, in PC12 Cells (PMID 29426002)
- Acrylamide results in increased positive regulation of protein import into nucleus, in PC12 Cells (PMID 28137608, 29426002)
- [Acrylamide results in increased positive regulation of protein import into nucleus] which affects the localization of NFE2L2 protein, in PC12 Cells (PMID 28137608, 29426002)
- [Acrylamide results in increased positive regulation of protein import into nucleus] which affects the localization of RELA protein, in PC12 Cells (PMID 29426002)
- Silymarin promotes the reaction [Acrylamide results in increased positive regulation of protein import into nucleus], in PC12 Cells (PMID 28137608)
- Silymarin promotes the reaction [[Acrylamide results in increased positive regulation of protein import into nucleus] which affects the localization of NFE2L2 protein], in PC12 Cells (PMID 28137608)
- Acetylcysteine inhibits the reaction [Acrylamide results in increased positive regulation of reactive oxygen species biosynthetic process], in PC12 Cells (PMID 29426002)
- [Acrylamide co-treated with INS protein] results in increased positive regulation of reactive oxygen species biosynthetic process, in Liver, Cell Line (PMID 38604440)
- Acrylamide results in increased positive regulation of reactive oxygen species biosynthetic process, in PC12 Cells (PMID 27920337, 28137608, 29426002)
- Acrylamide results in increased positive regulation of reactive oxygen species biosynthetic process, in Cerebral Cortex (PMID 28056603)
- Acrylamide results in increased positive regulation of reactive oxygen species biosynthetic process, in Liver, Kidney (PMID 38242491)
- alpha-Tocopherol inhibits the reaction [Acrylamide results in increased positive regulation of reactive oxygen species biosynthetic process], in Liver, Kidney (PMID 38242491)
- epigallocatechin gallate inhibits the reaction [Acrylamide results in increased positive regulation of reactive oxygen species biosynthetic process], in Cerebral Cortex (PMID 28056603)
- epigallocatechin gallate inhibits the reaction [Acrylamide results in increased positive regulation of reactive oxygen species biosynthetic process], in PC12 Cells (PMID 27920337)
- Silymarin inhibits the reaction [Acrylamide results in increased positive regulation of reactive oxygen species biosynthetic process], in PC12 Cells (PMID 28137608)
- Acrylamide results in increased positive regulation of release of cytochrome c from mitochondria, in PC12 Cells (PMID 27920337)
- epigallocatechin gallate inhibits the reaction [Acrylamide results in increased positive regulation of release of cytochrome c from mitochondria], in PC12 Cells (PMID 27920337)
- Acrylamide results in increased positive regulation of response to oxidative stress, in PC12 Cells (PMID 29426002)
- Acrylamide results in decreased positive regulation of superoxide dismutase activity, in Erythrocytes (PMID 25934431)
- Acrylamide results in increased positive regulation of superoxide dismutase activity, in Blood (PMID 29913234)
- Acrylamide results in increased positive regulation of superoxide dismutase activity, in Kidney (PMID 29913234)
- Acrylamide results in increased positive regulation of superoxide dismutase activity, in Liver (PMID 29913234)
- Acrylamide results in increased positive regulation of superoxide dismutase activity, in Heart (PMID 29913234)
- Acrylamide results in increased positive regulation of superoxide dismutase activity, in Brain (PMID 29913234)
- Acrylamide results in increased positive regulation of superoxide dismutase activity, in Lung (PMID 29913234)
- Acrylamide results in increased positive regulation of superoxide dismutase activity, in Testis (PMID 29913234)
- [Aluminum Chloride co-treated with Acrylamide] results in decreased positive regulation of superoxide dismutase activity, in Erythrocytes (PMID 25934431)
- boric acid inhibits the reaction [Acrylamide results in increased positive regulation of superoxide dismutase activity], in Blood (PMID 29913234)
- boric acid inhibits the reaction [Acrylamide results in increased positive regulation of superoxide dismutase activity], in Kidney (PMID 29913234)
- boric acid inhibits the reaction [Acrylamide results in increased positive regulation of superoxide dismutase activity], in Liver (PMID 29913234)
- boric acid inhibits the reaction [Acrylamide results in increased positive regulation of superoxide dismutase activity], in Heart (PMID 29913234)
- boric acid inhibits the reaction [Acrylamide results in increased positive regulation of superoxide dismutase activity], in Brain (PMID 29913234)
- boric acid inhibits the reaction [Acrylamide results in increased positive regulation of superoxide dismutase activity], in Lung (PMID 29913234)
- boric acid inhibits the reaction [Acrylamide results in increased positive regulation of superoxide dismutase activity], in Testis (PMID 29913234)
- 3-methyladenine inhibits the reaction [Acrylamide results in increased protein lipidation], in PC12 Cells (PMID 33545342)
- Acrylamide results in increased protein lipidation, in PC12 Cells (PMID 33545342)
- chloroquine diphosphate promotes the reaction [Acrylamide results in increased protein lipidation], in PC12 Cells (PMID 33545342)
- PRKCD protein affects the reaction [Acrylamide results in increased protein lipidation], in PC12 Cells (PMID 33545342)
- Acrylamide results in increased protein oxidation, in Erythrocytes (PMID 25934431)
- [Aluminum Chloride co-treated with Acrylamide] results in increased protein oxidation, in Erythrocytes (PMID 25934431)
- 2-(2-amino-3-methoxyphenyl)-4H-1-benzopyran-4-one inhibits the reaction [[Acrylamide affects reactive oxygen species metabolic process] which results in increased abundance of Reactive Oxygen Species], in PC12 Cells, Intracellular Space (PMID 33545342)
- 4-phenylbutyric acid inhibits the reaction [Acrylamide promotes the reaction [[elaidic acid results in increased reactive oxygen species metabolic process] which results in increased abundance of Reactive Oxygen Species]], in Hepatic Stellate Cells, Cell Line, Transformed, Mitochondria (PMID 38740238)
- 4-phenylbutyric acid inhibits the reaction [elaidic acid promotes the reaction [[Acrylamide results in increased reactive oxygen species metabolic process] which results in increased abundance of Reactive Oxygen Species]], in Hepatic Stellate Cells, Cell Line, Transformed, Mitochondria (PMID 38740238)
- 6-hydroxy-2,5,7,8-tetramethylchroman-2-carboxylic acid inhibits the reaction [[Acrylamide affects reactive oxygen species metabolic process] which results in increased abundance of Reactive Oxygen Species], in PC12 Cells, Intracellular Space (PMID 33545342)
- acadesine inhibits the reaction [[Acrylamide affects reactive oxygen species metabolic process] which results in increased abundance of Reactive Oxygen Species], in PC12 Cells, Intracellular Space (PMID 33545342)
- Acrylamide affects reactive oxygen species metabolic process, in PC12 Cells, Intracellular Space (PMID 33545342)
- [Acrylamide affects reactive oxygen species metabolic process] which results in increased abundance of Reactive Oxygen Species, in PC12 Cells, Intracellular Space (PMID 33545342)
- Acrylamide promotes the reaction [[elaidic acid results in increased reactive oxygen species metabolic process] which results in increased abundance of Reactive Oxygen Species], in Hepatic Stellate Cells, Cell Line, Transformed, Mitochondria (PMID 38740238)
- Acrylamide results in increased reactive oxygen species metabolic process, in Ganglia, Spinal, Neurons, Cells, Cultured (PMID 36154307)
- Acrylamide results in increased reactive oxygen species metabolic process, in Ganglia, Spinal, Schwann Cells, Cells, Cultured (PMID 36154307)
- Acrylamide results in increased reactive oxygen species metabolic process, in PC12 Cells (PMID 31971015)
- Acrylamide results in increased reactive oxygen species metabolic process, in Hepatic Stellate Cells, Cell Line, Transformed, Mitochondria (PMID 38740238)
- [Acrylamide results in increased reactive oxygen species metabolic process] which results in increased abundance of Reactive Oxygen Species, in Ganglia, Spinal, Neurons, Cells, Cultured (PMID 36154307)
- [Acrylamide results in increased reactive oxygen species metabolic process] which results in increased abundance of Reactive Oxygen Species, in Ganglia, Spinal, Schwann Cells, Cells, Cultured (PMID 36154307)
- [Acrylamide results in increased reactive oxygen species metabolic process] which results in increased abundance of Reactive Oxygen Species, in PC12 Cells, Intracellular Space (PMID 31971015)
- [Acrylamide results in increased reactive oxygen species metabolic process] which results in increased abundance of Reactive Oxygen Species, in Hepatic Stellate Cells, Cell Line, Transformed, Mitochondria (PMID 38740238)
- allyl sulfide inhibits the reaction [[Acrylamide affects reactive oxygen species metabolic process] which results in increased abundance of Reactive Oxygen Species], in PC12 Cells, Intracellular Space (PMID 33545342)
- CYP2E1 protein affects the reaction [[Acrylamide affects reactive oxygen species metabolic process] which results in increased abundance of Reactive Oxygen Species], in PC12 Cells, Intracellular Space (PMID 33545342)
- elaidic acid promotes the reaction [[Acrylamide results in increased reactive oxygen species metabolic process] which results in increased abundance of Reactive Oxygen Species], in Hepatic Stellate Cells, Cell Line, Transformed, Mitochondria (PMID 38740238)
- ferrostatin-1 inhibits the reaction [[Acrylamide results in increased reactive oxygen species metabolic process] which results in increased abundance of Reactive Oxygen Species], in Ganglia, Spinal, Neurons, Cells, Cultured (PMID 36154307)
- notoginsenoside R1 inhibits the reaction [[Acrylamide results in increased reactive oxygen species metabolic process] which results in increased abundance of Reactive Oxygen Species], in PC12 Cells, Intracellular Space (PMID 31971015)
- PRKCA protein affects the reaction [[Acrylamide affects reactive oxygen species metabolic process] which results in increased abundance of Reactive Oxygen Species], in PC12 Cells, Intracellular Space (PMID 33545342)
- Acrylamide results in decreased regulation of cardiac muscle cell contraction, in Myocytes, Cardiac, Cells, Cultured (PMID 24928766)
- Acrylamide affects regulation of cytosolic calcium ion concentration, in Cerebellum (PMID 25199698)
- Curcumin inhibits the reaction [Acrylamide affects regulation of cytosolic calcium ion concentration], in Cerebellum (PMID 25199698)
- geraniol inhibits the reaction [Acrylamide affects regulation of cytosolic calcium ion concentration], in Cerebellum (PMID 25199698)
- Acrylamide affects regulation of mitochondrial membrane potential, in PC12 Cells, Mitochondria (PMID 31971015)
- Acrylamide affects regulation of mitochondrial membrane potential, in Hepatic Stellate Cells, Cell Line, Transformed, Mitochondria (PMID 38740238)
- notoginsenoside R1 inhibits the reaction [Acrylamide affects regulation of mitochondrial membrane potential], in PC12 Cells, Mitochondria (PMID 31971015)
- Acrylamide results in decreased regulation of plasma lipoprotein particle levels, in Plasma (PMID 29913234)
- boric acid inhibits the reaction [Acrylamide results in decreased regulation of plasma lipoprotein particle levels], in Plasma (PMID 29913234)
- Acrylamide affects skeletal muscle tissue growth, in Muscle, Skeletal (PMID 34509579)
- Acrylamide results in decreased spermatogenesis, in Testis (PMID 32151602, 38614435)
- Acrylamide results in decreased sperm motility, in Epididymis, Spermatozoa (PMID 36598108, 37987225, 38614435)
- naringin inhibits the reaction [Acrylamide results in decreased sperm motility], in Epididymis, Spermatozoa (PMID 36598108)
- Selenium inhibits the reaction [Acrylamide results in decreased sperm motility], in Epididymis, Spermatozoa (PMID 37987225)
- Acrylamide affects sphingosine metabolic process, in Serum (PMID 29658313)
- [Acrylamide affects sphingosine metabolic process] which results in decreased abundance of sphingosine 1-phosphate, in Serum (PMID 29658313)
- [Acrylamide co-treated with Aluminum Chloride] results in increased superoxide dismutase activity, in Kidney (PMID 25858877)
- Acrylamide promotes the reaction [elaidic acid results in decreased superoxide dismutase activity], in Hepatic Stellate Cells, Cell Line, Transformed (PMID 38740238)
- Acrylamide results in decreased superoxide dismutase activity, in Testis (PMID 36598108, 37987225, 38614435)
- Acrylamide results in decreased superoxide dismutase activity, in Kidney (PMID 38348719)
- Acrylamide results in decreased superoxide dismutase activity, in Hepatic Stellate Cells, Cell Line, Transformed (PMID 38740238)
- Acrylamide results in increased superoxide dismutase activity, in Kidney (PMID 25858877)
- Acrylamide results in increased superoxide dismutase activity, in Spinal Cord (PMID 36657526)
- elaidic acid promotes the reaction [Acrylamide results in decreased superoxide dismutase activity], in Hepatic Stellate Cells, Cell Line, Transformed (PMID 38740238)
- naringin inhibits the reaction [Acrylamide results in decreased superoxide dismutase activity], in Testis (PMID 36598108)
- Rutin inhibits the reaction [Acrylamide results in increased superoxide dismutase activity], in Spinal Cord (PMID 36657526)
- Selenium inhibits the reaction [Acrylamide results in decreased superoxide dismutase activity], in Testis (PMID 37987225)
- vinpocetine inhibits the reaction [Acrylamide results in decreased superoxide dismutase activity], in Kidney (PMID 38348719)
- Acrylamide affects testosterone biosynthetic process, in Serum (PMID 36598108, 37987225, 38614435)
- [Acrylamide affects testosterone biosynthetic process] which results in decreased abundance of Dihydrotestosterone, in Serum (PMID 36598108, 37987225)
- [Acrylamide affects testosterone biosynthetic process] which results in decreased abundance of Testosterone, in Serum (PMID 38614435)
- naringin inhibits the reaction [[Acrylamide affects testosterone biosynthetic process] which results in decreased abundance of Dihydrotestosterone], in Serum (PMID 36598108)
- Selenium inhibits the reaction [[Acrylamide affects testosterone biosynthetic process] which results in decreased abundance of Dihydrotestosterone], in Serum (PMID 37987225)
- Acrylamide results in decreased triglyceride homeostasis, in Plasma (PMID 29913234)
- [Acrylamide results in decreased triglyceride homeostasis] which results in increased abundance of Triglycerides, in Plasma (PMID 29913234)
- boric acid inhibits the reaction [Acrylamide results in decreased triglyceride homeostasis], in Plasma (PMID 29913234)
- boric acid inhibits the reaction [[Acrylamide results in decreased triglyceride homeostasis] which results in increased abundance of Triglycerides], in Plasma (PMID 29913234)
- Acrylamide affects triglyceride metabolic process, in Serum (PMID 29658313)
- [Acrylamide affects triglyceride metabolic process] which results in increased abundance of Triglycerides, in Serum (PMID 29658313)
- Acrylamide affects urate metabolic process, in Serum (PMID 38348719)
- [Acrylamide affects urate metabolic process] which results in increased abundance of Uric Acid, in Serum (PMID 38348719)
- Acrylamide results in decreased urate metabolic process, in Plasma (PMID 29913234)
- [Acrylamide results in decreased urate metabolic process] which results in increased abundance of Urea, in Plasma (PMID 29913234)
- boric acid inhibits the reaction [Acrylamide results in decreased urate metabolic process], in Plasma (PMID 29913234)
- boric acid inhibits the reaction [[Acrylamide results in decreased urate metabolic process] which results in increased abundance of Urea], in Plasma (PMID 29913234)
- vinpocetine inhibits the reaction [[Acrylamide affects urate metabolic process] which results in increased abundance of Uric Acid], in Serum (PMID 38348719)
- Acrylamide affects urea metabolic process, in Serum (PMID 38348719)
- [Acrylamide affects urea metabolic process] which results in increased abundance of Urea, in Serum (PMID 38348719)
- vinpocetine inhibits the reaction [[Acrylamide affects urea metabolic process] which results in increased abundance of Urea], in Serum (PMID 38348719)
- Acrylamide results in increased vacuole organization, in Spinal Cord, Endoplasmic Reticulum (PMID 37353096)
- Acrylamide results in increased vacuole organization, in Testis, Sertoli Cells (PMID 38614435)
